Rotenone
organism not stated, Comparative Toxicogenomics Database, MeSH D012402

Rotenone results in increased phosphorylation of protein:
- MAPK1, MAPK3 (PMID 23645222)
- AKT1 (PMID 23189969)

Rotenone results in increased expression of mRNA:
- IL1B, TNF (PMID 23645222)
- MIR210 (PMID 23579275)

Rotenone results in decreased expression of:
- CCL2, KDR (PMID 21788198)

Rotenone results in decreased phosphorylation of protein:
- MAPK1, MAPK3 (PMID 23189969)

Rotenone affects the localization of protein:
- RELA (PMID 23645222)
- SNCA (PMID 33961406)

Rotenone results in increased cleavage of protein:
- CASP3 (PMID 23189969)

Rotenone results in increased expression of:
- DDIT4 (PMID 24764117)

Rotenone results in increased activity of protein:
- MPO (PMID 23593274)

Rotenone affects the expression of:
- PLAUR (PMID 21788198)

Rotenone affects the folding of protein:
- SNCA (PMID 11445065)

Interactions in context:
- BDNF protein results in decreased susceptibility to Rotenone (PMID 18646205)
- echinacoside inhibits the reaction [Rotenone results in increased cleavage of CASP3 protein] (PMID 23189969)
- staurosporine aglycone inhibits the reaction [echinacoside inhibits the reaction [Rotenone results in increased cleavage of CASP3 protein]] (PMID 23189969)
- U 0126 inhibits the reaction [echinacoside inhibits the reaction [Rotenone results in increased cleavage of CASP3 protein]] (PMID 23189969)
- [safranal co-treated with Rotenone] affects the expression of GCLC (PMID 28145852)
- GDNF protein results in decreased susceptibility to Rotenone (PMID 18646205)
- [safranal co-treated with Rotenone] affects the expression of HMOX1 (PMID 28145852)
- [safranal co-treated with Rotenone] affects the expression of KEAP1 (PMID 28145852)
- echinacoside inhibits the reaction [Rotenone results in decreased phosphorylation of MAPK1 protein] (PMID 23189969)
- staurosporine aglycone inhibits the reaction [echinacoside inhibits the reaction [Rotenone results in decreased phosphorylation of MAPK1 protein]] (PMID 23189969)
- U 0126 inhibits the reaction [echinacoside inhibits the reaction [Rotenone results in decreased phosphorylation of MAPK1 protein]] (PMID 23189969)
- echinacoside inhibits the reaction [Rotenone results in decreased phosphorylation of MAPK3 protein] (PMID 23189969)
- staurosporine aglycone inhibits the reaction [echinacoside inhibits the reaction [Rotenone results in decreased phosphorylation of MAPK3 protein]] (PMID 23189969)
- U 0126 inhibits the reaction [echinacoside inhibits the reaction [Rotenone results in decreased phosphorylation of MAPK3 protein]] (PMID 23189969)
- [safranal co-treated with Rotenone] affects the localization of NFE2L2 protein (PMID 28145852)
- [safranal co-treated with Rotenone] affects the expression of NQO1 (PMID 28145852)
- PARK7 protein affects the susceptibility to Rotenone (PMID 21907265)
- SLC18A2 protein affects the susceptibility to Rotenone (PMID 21383081)
- TIAM1 protein affects the susceptibility to Rotenone (PMID 18480073)

Effects on cell and tissue processes:
- Rotenone results in decreased aerobic respiration, in Thymocytes (PMID 4033446)
- BCL2 protein inhibits the reaction [Rotenone results in increased apoptotic process], in U937 Cells (PMID 19442964)
- NFE2L2 protein affects the reaction [safranal inhibits the reaction [Rotenone results in increased apoptotic process]], in Neurons (PMID 28145852)
- Rotenone results in increased apoptotic process, in Neurons (PMID 28145852)
- safranal inhibits the reaction [Rotenone results in increased apoptotic process], in Neurons (PMID 28145852)
- NFE2L2 protein affects the reaction [safranal inhibits the reaction [Rotenone results in increased cell death]], in Neurons (PMID 28145852)
- NNMT protein inhibits the reaction [Rotenone results in increased cell death], in Neurons, Cell Line, Tumor (PMID 23868305)
- Rotenone results in increased cell death, in CA1 Region, Hippocampal (PMID 14715437)
- Rotenone results in increased cell death, in CA3 Region, Hippocampal (PMID 14715437)
- Rotenone results in increased cell death, in Basal Nucleus of Meynert (PMID 19495971)
- Rotenone results in increased cell death, in Neurons (PMID 28145852)
- safranal inhibits the reaction [Rotenone results in increased cell death], in Neurons (PMID 28145852)
- Rotenone results in increased cell population proliferation, in Stem Cells (PMID 23579275)
- Rotenone results in decreased cellular respiration, in Mitochondria (PMID 12496265)
- Rotenone results in decreased electron transport chain (PMID 15720824)
- [safranal co-treated with Rotenone] affects glutathione transferase activity (PMID 28145852)
- Rotenone results in decreased mitochondrial electron transport, NADH to ubiquinone (PMID 33961406)
- BCL2 protein inhibits the reaction [Rotenone affects monoatomic ion transport], in U937 Cells (PMID 19442964)
- [Rotenone affects the localization of SNCA protein] which results in increased positive regulation of Lewy body formation, in Brain (PMID 33961406)
- Rotenone results in increased positive regulation of neuron death, in Dopaminergic Neurons (PMID 25631236)
- Rotenone results in increased positive regulation of neuron death, in Substantia Nigra, Dopaminergic Neurons (PMID 33961406)
- NFE2L2 protein affects the reaction [safranal inhibits the reaction [Rotenone results in increased reactive oxygen species biosynthetic process]], in Neurons (PMID 28145852)
- Rotenone results in increased reactive oxygen species biosynthetic process, in Neurons (PMID 28145852)
- safranal inhibits the reaction [Rotenone results in increased reactive oxygen species biosynthetic process], in Neurons (PMID 28145852)
- BCL2 protein inhibits the reaction [Rotenone affects regulation of membrane potential], in U937 Cells (PMID 19442964)
- echinacoside inhibits the reaction [Rotenone results in increased release of cytochrome c from mitochondria], in Neurons (PMID 23189969)
- Rotenone results in increased release of cytochrome c from mitochondria, in Neurons (PMID 23189969)
- staurosporine aglycone inhibits the reaction [echinacoside inhibits the reaction [Rotenone results in increased release of cytochrome c from mitochondria]], in Neurons (PMID 23189969)
- U 0126 inhibits the reaction [echinacoside inhibits the reaction [Rotenone results in increased release of cytochrome c from mitochondria]], in Neurons (PMID 23189969)
